# BirA regulon

Organism: Ruminococcus lactaris ATCC 29176
Source: RegPrecise 3
Regulator type: Transcription factor
Regulation mode: repressor
Size: 2 genes in 2 operons
Method: comparative genomics reconstruction; positions are relative to the first gene's start codon

Regulated operons:
- bioY. Site: TTGTTAAC-(15)-GTTGACAA at -102 (score 9). Genes: bioY (RUMLAC_01841): Substrate-specific component BioY of biotin ECF transporter.
- bioB. Site: ATGTAAAC-(16)-GTTGACAA at -135 (score 8.6). Genes: bioB (RUMLAC_00062): Biotin synthase (EC 2.8.1.6).

Biological process: Biotin biosynthesis
Effector: Biotin
Regulator family: BirA
Regulator locus tag: RUMLAC_00057
Regulog: BirA - Clostridia-3
